Ligand: furtrethonium
Type: synthetic organic

Targets:
1. M1 receptor [CHRM1] (agonist, full agonist; pKi 4.1; human; PMID 9224827)
2. M2 receptor [CHRM2] (agonist, full agonist; pKi 4.5; human; PMID 9224827)
3. M3 receptor [CHRM3] (agonist, full agonist; pKi 4.1; human; PMID 9224827)
4. M4 receptor [CHRM4] (agonist, full agonist; pKi 4.3; human; PMID 9224827)